Biotin metabolism in Cereibacter sphaeroides
Subsystem of Imam2013 - Metabolic network in Rhodobacter sphaeroides (iRsp1140) (BioModels MODEL1304240000), a genome-scale metabolic model of Cereibacter sphaeroides. It holds 3 reactions and 2 genes.

1. biotin synthase (RXN0106)
   Dethiobiotin + Sulfur + 2 S-Adenosyl-L-methionine + 2 H ⇌ Biotin + 2 L-Methionine + 2 5'-Deoxyadenosine  (cytosol)
   Genes: RSP_1923

2. biotin protein ligase (RXN0107)
   ATP + Biotin + H ⇌ Diphosphate + Biotinyl-5'-AMP  (cytosol)
   Genes: RSP_2532

3. biotin protein ligase (RXN0108)
   Biotinyl-5'-AMP + Apo-[carboxylase] ⇌ AMP + Holo-[carboxylase] + 2 H  (cytosol)
   Genes: RSP_2532